REM1 (Homo sapiens): relations recorded in PhosphoSitePlus

REM1 has its phosphorylation controlled by PRKD1 [PMID 22076634, 23312004, 23911959, 24670416, 24719451, 27251275].